Organism: Homo sapiens

Regulation collected from pathway and interaction resources:
Transcription factors without a cited paper, each regulates transcription of [this gene product]: E2F1 [PAZAR, RegNetwork, TRED, DoRothEA confidence A]
hsa-let-7a targets the mRNA of [this gene product] [miRTarBase; PMID 21349817]
Binding partners, no direction known: CUL5 [HINT, InnateDB; PMID 15601820, 33961781]; ELOB [HINT, InnateDB; PMID 15601820, 33961781]; ELOC [HINT, InnateDB; PMID 15601820, 33961781]; PSD [HPRD, SPIKE; PMID 16169070]; TOE1 [HPRD, SPIKE; PMID 16169070]

Intercellular roles and location: intracellular, plasma membrane

Target: RAB40C
Identifier: Q96S21
Protein name: Ras-related protein Rab-40C